A lipid-related gene of Saccharomyces cerevisiae S288c (LIPID MAPS Proteome Database).

EC Number: 6.2.1.3
Catalytic Activity: ATP + a long-chain fatty acid + CoA = AMP + diphosphate + an acyl-CoA.
Cofactor: Name=Mg(2+); Xref=ChEBI:CHEBI:18420; Evidence= ;
Cofactor: Name=Mg(2+); Xref=ChEBI:CHEBI:18420; Evidence={ECO:0000250};
Function: Esterification, concomitant with transport, of exogenous long-chain fatty acids into metabolically active CoA thioesters for subsequent degradation or incorporation into phospholipids. Contributes, with FAA1, to the activation of imported myristate.
Similarity: Belongs to the ATP-dependent AMP-binding enzyme family
Similarity: Belongs to the ATP-dependent AMP-binding enzyme family. {ECO:0000305}.
KEGG pathways: beta-Oxidation, acyl-CoA synthesis; Fatty acid biosynthesis; Fatty acid degradation; Fatty acid metabolism; Metabolic pathways; Peroxisome
BioCyc pathways: fatty acid activation; fatty acid beta-oxidation (peroxisome); fatty acid oxidation (non-cyclic)
Reactome pathways: Fatty acid, triacylglycerol, and ketone body metabolism; Fatty Acyl-CoA Biosynthesis; Metabolism; Metabolism of lipids and lipoproteins; Synthesis of very long-chain fatty acyl-CoAs; Triglyceride Biosynthesis
GO function: ATP binding (IEA); long-chain fatty acid-CoA ligase activity (IDA)
GO process: long-chain fatty acid metabolic process (IDA); long-chain fatty acid transport (IGI); long-chain fatty-acyl-CoA metabolic process (IMP)
GO component: lipid particle (IDA)
Domains: AMP-binding, conserved site; AMP-dependent synthetase/ligase

This is FAA4, long-chain fatty acid-CoA ligase FAA4 (Saccharomyces cerevisiae S288c).